MNXR142153: 5-methyltetrahydrofolate:ferredoxin oxidoreductase

Reaction: (6R)-5,10-methylene-5,6,7,8-tetrahydrofolate + a reduced ferredoxin [iron-sulfur] cluster = (6S)-5-methyl-5,6,7,8-tetrahydrofolate + an oxidized ferredoxin [iron-sulfur] cluster
Not balanced or not checked.
Compounds:
- (6R)-5,10-methylene-5,6,7,8-tetrahydrofolate (MNXM1102150; chebi:15636), C20H21N7O6, charge -2, SMILES NC1=NC2=C(C(=O)N1)N1CN(C3=CC=C(C(=O)N[C@@H](CCC(=O)[O-])C(=O)[O-])C=C3)C[C@H]1CN2
- a reduced ferredoxin [iron-sulfur] cluster (MNXM169; metacycM:Reduced-ferredoxins), Fe2S2*8, charge 1, SMILES [*][*][Fe+2]1([*][*])[S-2][Fe+3]([*][*])([*][*])[S-2]1
- (6S)-5-methyl-5,6,7,8-tetrahydrofolate (MNXM1363963; chebi:18608), C20H23N7O6, charge -2, SMILES CN1C2=C(N=C(N)NC2=O)NC[C@@H]1CNC1=CC=C(C(=O)N[C@@H](CCC(=O)[O-])C(=O)[O-])C=C1
- an oxidized ferredoxin [iron-sulfur] cluster (MNXM178; metacycM:Oxidized-ferredoxins), Fe2S2*8, charge 2, SMILES [*][*][Fe+3]1([*][*])[S-2][Fe+3]([*][*])([*][*])[S-2]1
EC numbers: 1.5.7.1 (methylenetetrahydrofolate reductase (ferredoxin))

The same reaction in each source database:
- BiGG MRF: 5-Methyltetrahydrofolate + Oxidized ferredoxin = 3 H+ + 5,10-Methylenetetrahydrofolate + Reduced ferredoxin
- ModelSEED rxn05942 (5-methyltetrahydrofolate:ferredoxin oxidoreductase): 2 H+ + 5-10-Methylenetetrahydrofolate + Reducedferredoxin = 5-Methyltetrahydrofolate + Oxidizedferredoxin
